Organism: Homo sapiens

Regulation collected from pathway and interaction resources:
CLCF1+CRLF1 complex acts on [this complex] [ICELLNET; PMID 7852997]
Signalling regulators without a cited paper, each activates [this complex]: CLCF1, CNTF, CTF1, IL11, IL13, IL27, IL31, IL6, LIF, OSM [KEGG-MEDICUS]

Intercellular roles and location: adhesion, cell adhesion, cell surface, extracellular, plasma membrane, plasma membrane transmembrane, receptor

Target: CNTFR+IL6ST
Identifier: complex of P26992_P40189